A mathematical model

Component environment
  values: protocol = 0
Component b1_AR_Gs_parameters
  values: L_totmax = 1 uM, sum_b1_AR = 0.0132 uM, Gs_tot = 3.83 uM, Kl = 0.285 uM, Kr = 0.062 uM, Kc = 33 uM, k_bar_kp = 0.0011 per sec, k_bar_km = 0.0022 per sec, k_p_kap = 0.0036 per uM per sec, k_p_kam = 0.0022 per sec, k_g_act = 16 per sec, k_hyd = 0.8 per sec, k_reassoc = 1210 per uM per sec
Component cAMP_parameters
  values: AC_tot = 0.0497 uM, ATP = 5000 uM, PDE_tot = 0.0389 uM, IBMX_tot = 0 uM, Fsk_tot = 0 uM, k_ac_basal = 0.2 per sec, k_ac_gsa = 8.5 per sec, k_ac_fsk = 7.3 per sec, k_pde = 5 per sec, Km_basal = 1030 uM, Km_gsa = 315 uM, Km_fsk = 860 uM, Km_pde = 1.3 uM, K_gsa = 0.4 uM, K_fsk = 44 uM, Ki_ibmx = 30 uM
Component PKA_parameters
  values: PKAI_tot = 0.59 uM, PKAII_tot = 0.025 uM, PKI_tot = 0.18 uM, K_a = 9.14 uM, K_b = 1.64 uM, K_d = 4.375 uM, Ki_pki = 0.0002 uM
Component PLB_parameters
  values: PLB_tot = 106 uM, PP1_tot = 0.89 uM, Inhib1_tot = 0.3 uM, k_pka_plb = 54 per sec, Km_pka_plb = 21 uM, k_pp1_plb = 8.5 per sec, Km_pp1_plb = 7 uM, k_pka_i1 = 60 per sec, Km_pka_i1 = 1 uM, Vmax_pp2a_i1 = 14 uM per sec, Km_pp2a_i1 = 1 uM, Ki_inhib1 = 0.001 uM
Component LCC_parameters
  values: epsilon = 10, LCC_tot = 0.025 uM, PP1_lcc_tot = 0.025 uM, PP2A_lcc_tot = 0.025 uM, k_pka_lcc = 54 per sec, Km_pka_lcc = 21 uM, k_pp1_lcc = 8.52 per sec, Km_pp1_lcc = 3 uM, k_pp2a_lcc = 10.1 per sec, Km_pp2a_lcc = 3 uM
Component EC_Coupling_Parameters
  values: V_myo = 2.08e-05 uL, V_nsr = 9.88e-07 uL, V_jsr = 9.3e-08 uL, A_Cap = 0.0001534 cm2, Temp = 310 kelvin, Na_ext = 140 mM, K_ext = 5.4 mM, Ca_ext = 1.8 mM, G_Na = 8 mS per uF, G_to = 0.35 mS per uF, G_ss = 0.07 mS per uF, G_Ki_bar = 0.24 mS per uF, G_Kp = 0.008 mS per uF, f = 300 per sec, g = 2000 per sec, gamma_o = 5187.5 per mM per sec, omega = 10 per sec, p_Ca = 1.7469e-08 cm per sec, p_K = 3.234e-11 cm per sec, N_lcc = 300000, I_Ca05 = -0.458 uA per uF, k_NaCa = 1483 uA per uF, Km_Na = 87.5 mM, Km_Ca = 1.38 mM, k_sat = 0.1, eta = 0.35, I_bar_NaK = 1.1 uA per uF, Km_Nai = 10 mM, Km_Ko = 1.5 mM, I_bar_PCa = 1.15 uA per uF, Km_PCa = 0.0005 mM, G_CaB = 0.0028 uA per uF, G_NaB = 0.00118 uA per uF, Pns = 0, Km_NS = 0.0012 mM, I_up_bar = 4.7 mM per sec, Km_up0 = 0.0003 mM, NSR_bar = 15 mM, tau_on = 0.002 second, tau_off = 0.002 second, G_max_rel = 60000 mM per sec, d_Cai_th = 0.00018 mM, Km_rel = 0.0008 mM, CSQN_th = 8.75 mM, CSQN_bar = 15 mM, Km_CSQN = 0.8 mM, tau_tr = 0.00057 second, TRPN_bar = 0.07 mM, CMDN_bar = 0.05 mM, INDO_bar = 0.07 mM, Km_TRPN = 0.0005128 mM, Km_CMDN = 0.00238 mM, Km_INDO = 0.000844 mM
Component b1_AR_module
  values: b1_AR_tot = 0.01205 uM, b1_AR_d = 0 uM, b1_AR_p = 0.001154 uM, Gs_agtp_tot = 0.02505 uM, Gs_agdp = 0.0006446 uM, Gs_bg = 0.02569 uM
  LR = L * R / Kl
  LRG = LR * Gs / Kr
  RG = R * Gs / Kc
  BARK_DESENS = k_bar_kp * (LR + LRG)
  BARK_RESENS = k_bar_km * b1_AR_d
  PKA_DESENS = k_p_kap * PKAC_I * b1_AR_tot
  PKA_RESENS = k_p_kam * b1_AR_p
  G_ACT = k_g_act * (RG + LRG)
  HYD = k_hyd * Gs_agtp_tot
  REASSOC = k_reassoc * Gs_agdp * Gs_bg
  L = L_totmax - LR - LRG
  R = b1_AR_tot - LR - LRG - RG
  Gs = Gs_tot - LRG - RG
  d(b1_AR_tot)/dtime = BARK_RESENS - BARK_DESENS + PKA_RESENS - PKA_DESENS
  d(b1_AR_d)/dtime = BARK_DESENS - BARK_RESENS
  d(b1_AR_p)/dtime = PKA_DESENS - PKA_RESENS
  d(Gs_agtp_tot)/dtime = G_ACT - HYD
  d(Gs_agdp)/dtime = HYD - REASSOC
  d(Gs_bg)/dtime = G_ACT - REASSOC
Component cAMP_module
  values: cAMP_tot = 0.8453 uM
  Gsa_GTP_AC = Gsa_GTP * AC / K_gsa
  Fsk_AC = Fsk * AC / K_fsk
  AC_ACT_BASAL = k_ac_basal * AC * ATP / (Km_basal + ATP)
  AC_ACT_GSA = k_ac_gsa * Gsa_GTP_AC * ATP / (Km_gsa + ATP)
  AC_ACT_FSK = k_ac_fsk * Fsk_AC * ATP / (Km_fsk + ATP)
  PDE_ACT = k_pde * PDE * cAMP / (Km_pde + cAMP)
  PDE_IBMX = PDE * IBMX / Ki_ibmx
  Gsa_GTP = Gs_agtp_tot - Gsa_GTP_AC
  Fsk = Fsk_tot - Fsk_AC
  AC = AC_tot - Gsa_GTP_AC
  PDE = PDE_tot - PDE_IBMX
  IBMX = IBMX_tot - PDE_IBMX
  d(cAMP_tot)/dtime = AC_ACT_BASAL + AC_ACT_GSA + AC_ACT_FSK - PDE_ACT
Component PKA_module
  PKI = PKI_tot * Ki_pki / (Ki_pki + PKAC_I + PKAC_II)
  A2RC_I = PKAC_I / K_d * PKAC_I * (1 + PKI / Ki_pki)
  A2R_I = PKAC_I * (1 + PKI / Ki_pki)
  A2RC_II = PKAC_II / K_d * PKAC_II * (1 + PKI / Ki_pki)
  A2R_II = PKAC_II * (1 + PKI / Ki_pki)
  ARC_I = K_a / cAMP * A2RC_I
  ARC_II = K_a / cAMP * A2RC_II
  PKA_temp = K_a * K_b / K_d + K_a * cAMP / K_d + cAMP^2 / K_d
  cAMP = cAMP_tot - (ARC_I + 2 * A2RC_I + 2 * A2R_I) - (ARC_II + 2 * A2RC_II + 2 * A2R_II)
  0 = 2 * PKAI_tot * cAMP^2 - PKAC_I * (1 + PKI / Ki_pki) * (PKA_temp * PKAC_I + cAMP^2)
  0 = 2 * PKAII_tot * cAMP^2 - PKAC_II * (1 + PKI / Ki_pki) * (PKA_temp * PKAC_II + cAMP^2)
Component PLB_module
  values: PLB_p = 4.105 uM, Inhib1p_tot = 0.0526 uM
  PLB = PLB_tot - PLB_p
  PLB_PHOSPH = k_pka_plb * PKAC_I * PLB / (Km_pka_plb + PLB)
  PLB_DEPHOSPH = k_pp1_plb * PP1 * PLB_p / (Km_pp1_plb + PLB_p)
  Inhib1 = Inhib1_tot - Inhib1p_tot
  Inhib1p_PP1 = Inhib1p * PP1 / Ki_inhib1
  Inhib1_PHOSPH = k_pka_i1 * PKAC_I * Inhib1 / (Km_pka_i1 + Inhib1)
  Inhib1_DEPHOSPH = Vmax_pp2a_i1 * Inhib1p_tot / (Km_pp2a_i1 + Inhib1p_tot)
  d(PLB_p)/dtime = PLB_PHOSPH - PLB_DEPHOSPH
  d(Inhib1p_tot)/dtime = Inhib1_PHOSPH - Inhib1_DEPHOSPH
  Inhib1p = Inhib1p_tot - Inhib1p_PP1
  PP1 = PP1_tot - Inhib1p_PP1
  frac_PLB_p = PLB_p / PLB_tot
  frac_PLB = PLB / PLB_tot
  frac_PLB_o = 0.9613
Component LCC_module
  values: LCCa_p = 0.005103 uM, LCCb_p = 0.005841 uM
  LCCa = LCC_tot - LCCa_p
  LCCa_PHOSPH = epsilon * k_pka_lcc * PKAC_II * LCCa / (Km_pka_lcc + epsilon * LCCa)
  LCCa_DEPHOSPH = epsilon * k_pp2a_lcc * PP2A_lcc_tot * LCCa_p / (Km_pp2a_lcc + epsilon * LCCa_p)
  LCCb = LCC_tot - LCCb_p
  LCCb_PHOSPH = epsilon * k_pka_lcc * PKAC_II * LCCb / (Km_pka_lcc + epsilon * LCCb)
  LCCb_DEPHOSPH = epsilon * k_pp1_lcc * PP1_lcc_tot * LCCb_p / (Km_pp1_lcc + epsilon * LCCb_p)
  d(LCCa_p)/dtime = LCCa_PHOSPH - LCCa_DEPHOSPH
  d(LCCb_p)/dtime = LCCb_PHOSPH - LCCb_DEPHOSPH
  frac_LCCa_p = LCCa_p / LCC_tot
  frac_LCCa_po = 0.2041
  frac_LCCb_p = LCCb_p / LCC_tot
  frac_LCCb_po = 0.2336
Component Nernst_Potentials
  values: R = 8314 joules per mole kelvin, Frdy = 96485 coulombs per mole, z_Na = 1, z_K = 1, z_Ca = 2
  FoRT = Frdy / R / Temp
  E_Na = 1 / (FoRT * z_Na) * ln(Na_ext / Na_i)
  E_K = 1 / (FoRT * z_K) * ln(K_ext / K_i)
  E_Ca = 1 / (FoRT * z_Ca) * ln(Ca_ext / Ca_i)
  E_Cl = -40
Component Fast_Na_Current
  values: m = 0.0014, h = 0.99, j = 0.99
  am = 0.32 * (V_m + 47.13) / (1 - exp((-0.1) * (V_m + 47.13)))
  bm = 0.08 * exp((-V_m) / 11)
  ah = {0 if V_m >= -40; otherwise 0.135 * exp((80 + V_m) / (-6.8))}
  aj = {0 if V_m >= -40; otherwise ((-127140) * exp(0.2444 * V_m) - 3.474e-05 * exp((-0.04391) * V_m)) * (V_m + 37.78) / (1 + exp(0.311 * (V_m + 79.23)))}
  bh = {1 / (0.13 * (1 + exp((-(V_m + 10.66)) / 11.1))) if V_m >= -40; otherwise 3.56 * exp(0.079 * V_m) + 310000 * exp(0.35 * V_m)}
  bj = {0.3 * exp((-2.575e-07) * V_m) / (1 + exp((-0.1) * (V_m + 32))) if V_m >= -40; otherwise 0.1212 * exp((-0.01052) * V_m) / (1 + exp((-0.1378) * (V_m + 40.14)))}
  d(m)/dtime = 1000 * (am * (1 - m) - bm * m)
  d(h)/dtime = 1000 * (ah * (1 - h) - bh * h)
  d(j)/dtime = 1000 * (aj * (1 - j) - bj * j)
  I_Na = G_Na * m^3 * h * j * (V_m - E_Na)
Component L_Type_Calcium_Current
  values: v = 0, w = 0, x = 0.13, y = 0.96, z = 0.92
  a_lcc = 400 * exp((V_m + 2) / 10)
  b_lcc = 50 * exp((-1) * (V_m + 2) / 13)
  f_lcc = f * (0.375 * frac_LCCa_p / frac_LCCa_po + 0.625)
  y_lcc_inf = 1 / (1 + exp((V_m + 55) / 7.5)) + 0.1 / (1 + exp((-V_m + 21) / 6))
  tau_y_lcc = 0.02 + 0.3 / (1 + exp((V_m + 30) / 9.5))
  gamma = gamma_o * Ca_i
  v_gamma = gamma * ((1 - v)^4 + 2 * v * (1 - v)^3 + 4 * v^2 * (1 - v)^2 + 8 * v^3 * (1 - v) + 16 * v^4 * (1 - f_lcc / g))
  v_omega = omega * ((1 - w)^4 + 0.5 * w * (1 - w)^3 + 0.25 * w^2 * (1 - w)^2 + 0.125 * w^3 * (1 - w) + 0.0625 * w^4)
  d(v)/dtime = a_lcc * (1 - v) - b_lcc * v
  d(w)/dtime = 2 * a_lcc * (1 - w) - b_lcc / 2 * w
  d(x)/dtime = f_lcc * (1 - x) - g * x
  d(y)/dtime = (y_lcc_inf - y) / tau_y_lcc
  d(z)/dtime = v_omega * (1 - z) - v_gamma * z
  i_bar_Ca = p_Ca * 4 * V_m * Frdy * FoRT * (0.001 * exp(2 * V_m * FoRT) - 0.341 * Ca_ext) / (exp(2 * V_m * FoRT) - 1)
  i_bar_K = p_K * V_m * Frdy * FoRT * (K_i * exp(V_m * FoRT) - K_ext) / (exp(V_m * FoRT) - 1)
  f_avail = 0.5 * (0.4 * frac_LCCb_p / frac_LCCb_po + 0.6)
  I_Ca = i_bar_Ca * N_lcc * f_avail * v^4 * x * y * z
  I_CaK = i_bar_K / (1 + I_Ca / I_Ca05) * N_lcc * f_avail * v^4 * x * y * z
  I_Ca_tot = I_Ca + I_CaK
Component Transient_Outward_K_Current
  values: r_to = 0.0014, s_to = 1, ss_to = 0.613
  r_toss = 1 / (1 + exp((V_m + 10.6) / (-11.42)))
  s_toss = 1 / (1 + exp((V_m + 43.5) / 6.8841))
  tau_r_to = 1 / (45.16 * exp(0.03577 * (V_m + 50)) + 98.9 * exp((-0.1) * (V_m + 38)))
  tau_s_to = 0.35 * exp((-1) * ((V_m + 70) / 15)^2) + 0.035
  tau_ss_to = 3.7 * exp((-1) * ((V_m + 70) / 30)^2) + 0.035
  d(r_to)/dtime = (r_toss - r_to) / tau_r_to
  d(s_to)/dtime = (s_toss - s_to) / tau_s_to
  d(ss_to)/dtime = (s_toss - ss_to) / tau_ss_to
  I_to = G_to * r_to * (0.886 * s_to + 0.114 * ss_to) * (V_m - E_K)
Component Steady_State_K_Current
  values: r_ss = 0.198, s_ss = 0.43
  r_ss_inf = 1 / (1 + exp((V_m + 11.5) / (-11.82)))
  tau_r_ss = 10 / (45.16 * exp(0.03577 * (V_m + 50)) + 98.9 * exp((-0.1) * (V_m + 38)))
  s_ss_inf = 1 / (1 + exp((V_m + 87.5) / 10.3))
  tau_s_ss = 2.1
  d(r_ss)/dtime = (r_ss_inf - r_ss) / tau_r_ss
  d(s_ss)/dtime = (s_ss_inf - s_ss) / tau_s_ss
  I_ss = G_ss * r_ss * s_ss * (V_m - E_K)
Component Time_Independent_K_Current
  a_Ki = 1.02 / (1 + exp(0.2385 * (V_m - E_K - 59.215)))
  b_Ki = (0.49124 * exp(0.08032 * (V_m + 5.476 - E_K)) + exp(0.06175 * (V_m - E_K - 594.31))) / (1 + exp((-0.5143) * (V_m - E_K + 4.753)))
  Ki_ss = a_Ki / (a_Ki + b_Ki)
  I_Ki = G_Ki_bar * sqrt(K_ext / 5.4) * Ki_ss * (V_m - E_K)
Component Plateau_K_Current
  Kp = 1 / (1 + exp((7.488 - V_m) / 5.98))
  I_Kp = G_Kp * Kp * (V_m - E_K)
Component Na_Ca_Exchanger_Current
  s4 = exp(eta * V_m * FoRT) * Na_i^3 * Ca_ext
  s5 = exp((eta - 1) * V_m * FoRT) * Na_ext^3 * Ca_i
  I_NCX = k_NaCa / ((Km_Na^3 + Na_ext^3) * (Km_Ca + Ca_ext) * (1 + k_sat * exp((eta - 1) * V_m * FoRT))) * (s4 - s5)
Component Na_K_Pump_Current
  sigma = (exp(Na_ext / 67.3) - 1) / 7
  f_NaK = 1 / (1 + 0.1245 * exp((-0.1) * V_m * FoRT) + 0.0365 * sigma * exp((-V_m) * FoRT))
  I_NaK = I_bar_NaK * f_NaK / (1 + (Km_Nai / Na_i)^1.5) * K_ext / (K_ext + Km_Ko)
Component Sarcolemmal_Ca_Pump_Current
  I_PCa = I_bar_PCa * Ca_i / (Km_PCa + Ca_i)
Component Ca_Background_Current
  I_CaB = G_CaB * (V_m - E_Ca)
Component Na_Background_Current
  I_NaB = G_NaB * (V_m - E_Na)
Component Total_Membrane_Currents
  I_Na_tot = I_Na + I_NaB + 3 * I_NCX + 3 * I_NaK
  I_K_tot = I_to + I_ss + I_Ki + I_Kp - 2 * I_NaK + I_CaK
  I_Ca_tot = I_Ca + I_CaB + I_PCa - 2 * I_NCX
Component Calcium_Induced_Calcium_Release
  t_rel = trel + 0.002
  ryr_on = 1 - exp((-t_rel) / tau_on)
  ryr_off = exp((-t_rel) / tau_off)
  g_rel = G_max_rel / (1 + exp((I_Ca_tot + 5) / 0.9))
  I_rel = g_rel * ryr_on * ryr_off * (Ca_jsr - Ca_i)
Component Other_SR_Fluxes_and_Concentrations
  values: Ca_nsr = 1.92 mM, Ca_jsr = 1.92 mM
  Km_up = Km_up0 * (1 + 2 * frac_PLB) / (1 + 2 * frac_PLB_o)
  I_up = I_up_bar * Ca_i^2 / (Km_up^2 + Ca_i^2)
  I_leak = I_up_bar * Ca_nsr / NSR_bar
  I_tr = (Ca_nsr - Ca_jsr) / tau_tr
  B_jsr = 1 / (1 + CSQN_bar * Km_CSQN / (Km_CSQN + Ca_jsr)^2)
  d(Ca_nsr)/dtime = I_up - I_leak - I_tr * V_jsr / V_nsr
  d(Ca_jsr)/dtime = B_jsr * (I_tr - I_rel)
  SR_content = 1000 * ((Ca_jsr + Ca_jsr / B_jsr) * V_jsr / V_myo + Ca_nsr * V_nsr / V_myo)
Component Cytoplasmic_Calcium_Buffering
  b_trpn = TRPN_bar * Km_TRPN / (Km_TRPN + Ca_i)^2
  b_cmdn = CMDN_bar * Km_CMDN / (Km_CMDN + Ca_i)^2
  b_indo = INDO_bar * Km_INDO / (Km_INDO + Ca_i)^2
  B_myo = 1 / (1 + b_cmdn + b_trpn + b_trpn + b_indo)
Component Ion_Concentrations_and_Membrane_Potential
  values: Na_i = 16 mM, K_i = 145 mM, Ca_i = 0.000158 mM, V_m = -85.66 mV, trel = 0.9 second, V_hold = -40 mV, V_test = -10 mV, R_clamp = 0.02
  V_clamp = {V_test if time > 59.1 and time < 59.5; otherwise V_hold}
  I_app = {0 if protocol = 0; I_pace if protocol = 1; otherwise (V_clamp - V_m) / 0.02}
  d(Na_i)/dtime = (-1000) * I_Na_tot * A_Cap / (V_myo * z_Na * Frdy)
  d(K_i)/dtime = (-1000) * I_K_tot * A_Cap / (V_myo * z_K * Frdy)
  d(Ca_i)/dtime = (-B_myo) * (1000 * I_Ca_tot * A_Cap / (V_myo * z_Ca * Frdy) + (I_up - I_leak) * V_nsr / V_myo - I_rel * V_jsr / V_myo)
  d(V_m)/dtime = (-1000) * (I_Ca_tot + I_K_tot + I_Na_tot - I_app)
  d(trel)/dtime = {1 - 10000 * trel if (-1000) * (I_Ca_tot + I_K_tot + I_Na_tot - I_app) > 30000; otherwise 1}
Component Pacing
  I_pace = {10 if rem(time, 1000) < 5; otherwise 0}

This is Modelling Beta-adrenergic Control of Cardiac Myocyte Contractility in Silico (CellML model, repository NSR-Physiome/JSim).

Publication: PMID 12972422

This CellML version of the Saucerman and McCulloch 2003 model is a translation of Jeff Saucerman's original MATLAB code. It doesn't run in COR due to the presence of differential algebraic equations (DAEs). Use of additional RDF intial condition hints allow this version to run in the head revision of OpenCell using IDA as the solver. Exporting the CellML to MATLAB using OpenCell and then running the MATLAB output also works. It recreates the results of the original published model. Units require further correction and we are continuting to work on this model.
ABSTRACT: The beta-adrenergic signaling pathway regulates cardiac myocyte contractility through a combination of feedforward and feedback mechanisms. We used systems analysis to investigate how the components and topology of this signaling network permit neurohormonal control of excitation-contraction coupling in the rat ventricular myocyte. A kinetic model integrating beta-adrenergic signaling with excitation-contraction coupling was formulated, and each subsystem was validated with independent biochemical and physiological measurements. Model analysis was used to investigate quantitatively the effects of specific molecular perturbations. 3-Fold overexpression of adenylyl cyclase in the model allowed an 85% higher rate of cyclic AMP synthesis than an equivalent overexpression of beta 1-adrenergic receptor, and manipulating the affinity of Gs alpha for adenylyl cyclase was a more potent regulator of cyclic AMP production. The model predicted that less than 40% of adenylyl cyclase molecules may be stimulated under maximal receptor activation, and an experimental protocol is suggested for validating this prediction. The model also predicted that the endogenous heat-stable protein kinase inhibitor may enhance basal cyclic AMP buffering by 68% and increasing the apparent Hill coefficient of protein kinase A activation from 1.0 to 2.0. Finally, phosphorylation of the L-type calcium channel and phospholamban were found sufficient to predict the dominant changes in myocyte contractility, including a 2.6x increase in systolic calcium (inotropy) and a 28% decrease in calcium half-relaxation time (lusitropy). By performing systems analysis, the consequences of molecular perturbations in the beta-adrenergic signaling network may be understood within the context of integrative cellular physiology.
The original paper reference is cited below:
Modeling beta-adrenergic control of cardiac myocyte contractility in silico , Jeffrey J. Saucerman, Laurence L. Brunton, Anushka P. Michailova, and Andrew D. McCulloch, 2003, Journal of Biological Chemistry, 48, 47997-48003. PubMed ID: 12972422